MIR5008 (Homo sapiens): relations recorded in Comparative Toxicogenomics Database

MIR5008 is affected by 17beta-estradiol [PMID 36828454]; bisphenol A [PMID 36828454]; zearalenone [PMID 36828454].